MNXR165294: sucrose 4-lauroyltransferase

Reaction: dodecanoyl-CoA + sucrose = beta-D-Fructofuranosyl 4-O-dodecanoyl-alpha-D-glucopyranoside + CoA
Mass and charge balanced.
Compounds:
- dodecanoyl-CoA (MNXM1092909; chebi:57375), C33H54N7O17P3S, charge -4, SMILES CCCCCCCCCCCC(=O)SCCNC(=O)CCNC(=O)[C@H](O)C(C)(C)COP(=O)([O-])OP(=O)([O-])OC[C@H]1O[C@@H](N2C=NC3=C2N=CN=C3N)[C@H](O)[C@@H]1OP(=O)([O-])[O-]
- sucrose (MNXM1104180; chebi:17992), C12H22O11, charge 0, SMILES OC[C@H]1O[C@@](CO)(O[C@H]2O[C@H](CO)[C@@H](O)[C@H](O)[C@H]2O)[C@@H](O)[C@@H]1O
- beta-D-Fructofuranosyl 4-O-dodecanoyl-alpha-D-glucopyranoside (MNXM683064; chebi:177527), C24H44O12, charge 0, SMILES CCCCCCCCCCCC(=O)O[C@H]1[C@H](O)[C@@H](O)[C@@H](O[C@]2(CO)O[C@H](CO)[C@@H](O)[C@@H]2O)O[C@@H]1CO
- CoA (MNXM727276; chebi:57287), C21H32N7O16P3S, charge -4, SMILES CC(C)(COP(=O)([O-])OP(=O)([O-])OC[C@H]1O[C@@H](N2C=NC3=C2N=CN=C3N)[C@H](O)[C@@H]1OP(=O)([O-])[O-])[C@@H](O)C(=O)NCCC(=O)NCCS
EC numbers: 2.3.1

The same reaction in each source database:
- MetaCyc RXN18C3-28 (sucrose 4-lauroyltransferase): sucrose + lauroyl-CoA => 4-dodecanoylsucrose + coenzyme A
